# NADPH-dependent stearoyl-CoA 9-desaturase
KEGG ortholog K22769
Symbol: desA3
EC: 1.14.19.-

[Reactions catalysed]
  Stearoyl-CoA + NADPH + H+ + Oxygen <=> Oleoyl-CoA + NADP+ + 2 H2O (R12048)

[Pathways]
  Biosynthesis of unsaturated fatty acids (map01040)
  Metabolic pathways (map01100)
  Fatty acid metabolism (map01212)

[Functional classification]
  KEGG Orthology (KO) > Brite Hierarchies > Protein families: metabolism > Lipid biosynthesis proteins
  Lipid biosynthesis proteins > Desaturase > First

[Genes in model organisms]
  Mycobacterium tuberculosis H37Rv: desA3
  Pseudomonas aeruginosa PAO1: desB

[Cross-references]
  COG: COG3239

[References]
  Chang Y and Fox BG. Identification of Rv3230c as the NADPH oxidoreductase of a two-protein DesA3 acyl-CoA desaturase in Mycobacterium tuberculosis H37Rv. Biochemistry 45:13476-86 (2006) doi:10.1021/bi0615285
